2-octenal
Rattus norvegicus, Comparative Toxicogenomics Database, MeSH C057348

Interactions in context:
- [PTGR1 protein co-treated with NADP] affects the reduction of 2-octenal (PMID 11524419)
